Organism: Homo sapiens

Components:
1. SEC61G (Protein transport protein Sec61 subunit gamma, UniProt P60059)
2. SEC61B (Protein transport protein Sec61 subunit beta, UniProt P60468)
3. SEC61A2 (Protein transport protein Sec61 subunit alpha isoform 2, UniProt Q9H9S3)

Evidence: biological system reconstruction evidence based on paralogy evidence used in manual assertion (ECO:0005546)
References: PMID 35940906

Complex: SEC61 protein-conducting channel complex, SEC1A2 variant
Complex Portal accession: CPX-8169

Translocates hydrophilic polypeptide segments of newly synthesized proteins across the endoplasmic reticulum membrane and integrates hydrophobic transmembrane segments into the membrane for subsequent transport to other subcellular locations via vesicular trafficking. The complex associates with several other molecular machines and enzymes, such as the ribosome, the SEC62-SEC63 complex, and oligosaccharyltransferase complex (CPX-5621/CPX-5622).

Properties: The SEC61 complex forms a water-filled channel to allow passage of hydrophilic polypeptides across the membrane The complex acts as a receptor for the ribosome via its cytosolic loops. The alignment of the ribosomal tunnel with the central pore of the complex allows direct movement of the nascent chain from the ribosomal tunnel exit across or into the membrane.

Gene Ontology: SRP-dependent cotranslational protein targeting to membrane, translocation (GO:0006616); signal sequence binding (GO:0005048); Sec61 translocon complex (GO:0005784)